Reaction: RhebGTP <-> Phosphate + RhebGDP (SABIO-RK)

Homo sapiens: enzyme, RHEB (Q15382). Source: Quantification of the effect of amino acids on an integrated mTOR and insulin signaling pathway (PMID 19756306).
  RhebGDP + Phosphate => RhebGTP; activated by GEF; rate const. 5 s^-1, concentration(GEF) 2e-10 M, Km(RhebGDP) 7e-07 M
Homo sapiens: enzyme, TSC1 (Q92574), TSC2 (P49815), RHEB (Q15382). Source: Quantification of the effect of amino acids on an integrated mTOR and insulin signaling pathway (PMID 19756306).
  RhebGTP => Phosphate + RhebGDP; activated by TSC; rate const. 5.4 s^-1, concentration(TSC) 6e-11 M, Km(RhebGTP) 2e-08 M